EC 2.4.1.110: tRNA-queuosine beta-mannosyltransferase (BRENDA)
Reaction: GDP-mannose + tRNAAsp-queuosine = GDP + tRNAAsp-O-5''-beta-D-mannosylqueuosine
Class: Transferases > Glycosyltransferases > Hexosyltransferases

Okada, N.; Nishimura, S. Enzymatic synthesis of Q nucleoside containing mannose in the anticodon of tRNA: isolation of a novel mannosyltransferase from a cell-free extract of rat liver (1977), Nucleic Acids Res., 4, 2931-2937.
Organisms: Rattus norvegicus
Protein: male Donryu
Natural substrates and products: GDP-alpha-D-mannose + queuosine34 in tRNAAsp -> GDP + O-4''-alpha-D-mannosylqueuosine34 in tRNAAsp
Substrates and products: GDP-alpha-D-mannose + queuosine34 in tRNAAsp -> GDP + O-4''-alpha-D-mannosylqueuosine34 in tRNAAsp (strict specificity for E. coli tRNAAsp, transfer with concomitant inversion of anomeric configuration at sugar C-1-carbon, no substrates are tRNATyr, tRNAHis or tRNAAsn)
Metals and ions: Mg2+ (requirement); NaCl (0.1 M NaCl stimulates more than 2fold)
Inhibitors (-): EDTA
Localisation: soluble
Source tissue: liver
pH optimum: 7.5
Purification: partial